Caption: Cer is considered the central hub of sphingolipid metabolism . It is synthesized de novo in the endoplasmic reticulum by the condensation of serine and palmitoyl-CoA to form 3-keto-sphinganine (not shown), which is reduced to Sa. Sa is then N-acylated by a series of Cer synthase enzymes that display some selectivity towards particular fatty acyl chain lengths. The enzyme desaturase converts these DH-Cer into Cer, which are then transported to the Golgi apparatus. At this cellular subsite, Cer can be converted into a variety of interconnected sphingolipid products. Cer can be glycosylated to form Glc-Cer, followed by transformation into more complex GSL. Alternatively, Cer can be converted into SM, or follow a degradative pathway leading to So and SoP. The enzymes catalyzing these conversions are shown in italics, and the specificity of the three inhibitors used in the study (myriocin, CBE and PDMP) are illustrated. Sphingolipids that displayed significant (*p<0.05) age-related differences in their relative abundance in both the non-IS and IS fractions have a solid boundary. Sphingolipids that displayed a significant (*p<0.05) age-related difference or a trend (∧p<0.1) in at least one fraction have a dashed line. Legends (IS/NON-IS) indicate in which fraction(s) the difference was found. Blue indicates higher in young; red indicates higher in old.
Paper: Age-Dependent Changes in the Sphingolipid Composition of Mouse CD4+ T Cell Membranes and Immune Synapses Implicate Glucosylceramides in Age-Related T Cell Dysfunction. Alberto Molano, et al. PLoS One. 2012;7(10):e47650. PMC3482221, F4
Pathway figure: Age-Dependent Changes in the Sphingolipid Composition of Mouse CD4+ T Cell Membranes and Immune Synapses Implicate Glucosylceramides in Age-Related T Cell Dysfunction
